Text mining of the figure suggests these Homo sapiens genes: RPL36, BUB3, APRT, GCLC, RPL6, PDE1C, EIF4G2, GRP, EIF5B, ROBO3, CBL

Caption: Enriched cellular genetic pathway for candidate genes from all genome wide association analyses (squares), allowing one missing gene (white triangles) or compound (white circles). The border colors indicate the over-represented gene ontology categories (P<0.005): axon guidance (red), translation initiation (orange), protein phosphorylation (dark green), cell migration (magenta), phagocytosis and engulfment (yellow), arginine and proline metabolism (dark blue), purine metabolism (light blue), response to DNA damage (light green), ether lipid metabolism (gray), glycerolipid metabolism (teal), P450 related drug metabolism (brown).
Paper: The genetic basis for variation in resistance to infection in the Drosophila melanogaster genetic reference panel. Jonathan B. Wang, et al. PLoS Pathog. 2017 Mar;13(3):e1006260. PMC5352145, F10
Pathway figure: Genetic basis for variation in resistance to infection in the Drosophila melanogaster genetic reference panel
